# The SIAH1 E3 ubiquitin-protein ligase (SIAH1) Family (TC 8.A.133)

Transporter Classification Database family. Class 8: Accessory Factors Involved in Transport; subclass 8.A: Auxiliary transport proteins. 14 transport systems.

8.A.133.1.1  Siah-1 of 282 aas. It plays roles in the stability and degradation of many proteins (Czechowicz et al. 2018). These include polycystin-1, TrpVs and several other transporters (see family description).
Example: Siah-1 on Homo sapiens
Protein: SIAH1 (Q8IUQ4) - E3 ubiquitin-protein ligase SIAH1 - Homo sapiens (Human) - Cytoplasm
Structures: 2A25, 4C9Z, 4CA1, 4I7B, 4I7C, 4I7D, 4X3G, 5WZZ

8.A.133.1.2  Siah-2 of 324 aas. Seven in absentia homologue-2 (Siah-2) is a host protein that can act as does Siah-1, but with different protein specificities. It mediates the ubiquitination of proteins and is known for its interaction with them to alter their stabilities as affect several cell functions (Malz et al. 2012).
Example: Siah-2 of Homo sapiens
Protein: SIAH2 (O43255) - E3 ubiquitin-protein ligase SIAH2 - Homo sapiens (Human) - 1 TMS - Cytoplasm
Structures: 5H9M

8.A.133.1.3  E3 ubiquitin-protein ligase SINA-like 9 of 345 aa
Example: SINA-like 9 protein of Elaeis guineensis (African oil palm)
Substrates: protein polypeptide chain
Protein: XP_010916338.1 - putative E3 ubiquitin-protein ligase SINA-like 9 - Elaeis guineensis - 1 TMS

8.A.133.1.4  E3 ubiquitin-protein ligase SINA-like 11 protein of 386 aas and 1 TMS.
Example: SINA-like protein of Oryza sativa Japonica Group (Japanese rice)
Protein: XP_015636261.1 - E3 ubiquitin-protein ligase SINA-like 11 - Oryza sativa Japonica Group - 1 TMS

8.A.133.1.5  Uncharacterized protein of 270 aas and 2 closely spaced TMSs between residues 66 and 106.
Example: UP of Xenopus tropicalis (tropical clawed frog)
Protein: KAE8599942.1 - hypothetical protein XENTR_v10017404 - Xenopus tropicalis - 1 TMS

8.A.133.1.6  Uncharacterized protein of 281 aas and 2 possible TMSs.
Example: UP of Aphanomyces euteiches
Protein: KAF0724324.1 - hypothetical protein Ae201684_016986 - Aphanomyces euteiches - 1 TMS

8.A.133.1.7  Uncharacterized protein of 366 aas and possibly 2 TMSs.
Example: UP of Emiliania huxleyi
Protein: XP_005758190.1 - hypothetical protein EMIHUDRAFT_107168 - Emiliania huxleyi CCMP1516

8.A.133.1.8  E3 ubiquitin-protein ligase RNF114 of 222 aas and maybe 2 N-terminal TM
Example: Ubiuitin ligase of Microcaecilia unicolor
Protein: XP_030066976.1 - E3 ubiquitin-protein ligase RNF114 - Microcaecilia unicolor

8.A.133.1.9  Uncharacterized protein of 291 aas and 1 or 2 possible N-terminal TMS(s).
Example: UP of Rhodotorula toruloides
Protein: CDR37327.1 - RHTO0S02e13498g1_1 - Rhodotorula toruloides

8.A.133.1.10  Uncharacterized protein of 596 aas and 4 C-terminal TMSs in a 2 + 2 TMS arrangement.
Example: UP of Fragilariopsis cylindrus
Protein: OEU21812.1 - hypothetical protein FRACYDRAFT_231958 - Fragilariopsis cylindrus CCMP1102 - 4 TMS

8.A.133.1.11  TNF receptor-associated factor 4, TRAF4, of 470 aas and 0 TMSs. It is an adapter protein with E3 ligase activity that is involved in many diverse biological processes including cell proliferation, migration, differentiation, platelet activation and apoptosis (Cai et al. 2018). It ubiquitinates SMURF2 through 'Lys-48'-linked ubiquitin chain, leading to SMURF2 degradation through the proteasome and subsequently osteogenic differentiation (Li et al. 2019). It has an N-terminal domain similar to those of members of this family, but it has a C-terminal domain similar to sheddases such as that in TC# 8.A.77.2.1.
Example: TRAF4 of Homo sapiens
Protein: TRAF4 (Q9BUZ4) - TNF receptor-associated factor 4 - Homo sapiens (Human) - Cytoplasm

8.A.133.1.12  Tumor necrosis factor receptor 6 of 681 aas and 0 TMSs. TRAF6 is a key molecular link in the TNF superfamily. Zhang et al. 2024 conducted a series of studies targeting the TRAF6 gene.
Example: TRAF6 of Argopecten irradians
Protein: WGW18136.1 - tumor necrosis factor receptor 6 - Argopecten irradians

8.A.133.1.13  E3 ubiquitin-protein ligase, TRIM7, that have both tumor-promoting and tumor-suppressing activities and functions in several biological processes including innate immunity, regulation of ferroptosis as well as cell proliferation and migration (Fan et al. 2021). It also acts as an antiviral effector against multiple viruses by targeting specific viral proteins for ubiquitination and degradation including norovirus NTPase protein or SARS-CoV-2 NSP5 and NSP8 proteins (Liang et al. 2022). TRIM7 suppresses the tumorigenesis of gastric cancer by targeting the SLC7A11 cystine/glutamate amino acid transporter (Chen et al. 2024). Targeting Zfp36 (mRNA decay activator protein) combats cardiac hypertrophy and provides insight into ferroptosis pathways (Zhang et al. 2025).
Example: TRM7 of Homo sapiens
Substrates: protein
Protein: TRIM3 (Q9C039) - Tripartite motif-containing protein 3 - Homo sapiens (Human) - 1 TMS - Cytoplasm

8.A.133.1.14  
Protein: TRAF6 (Q9Y4K3) - TNF receptor-associated factor 6 - Homo sapiens (Human)